Reaction: 2-hydroxy-6-oxocyclohexane-1-carbonyl-CoA = 6-oxocyclohex-1-ene-1-carbonyl-CoA + H2O
Mass and charge balanced.
Compounds:
- 2-hydroxy-6-oxocyclohexane-1-carbonyl-CoA (MNXM1372008; chebi:76527), C28H40N7O19P3S, charge -4, SMILES CC(C)(COP(=O)([O-])OP(=O)([O-])OC[C@H]1O[C@@H](N2C=NC3=C2N=CN=C3N)[C@H](O)[C@@H]1OP(=O)([O-])[O-])[C@@H](O)C(=O)NCCC(=O)NCCSC(=O)C1C(=O)CCCC1O
- 6-oxocyclohex-1-ene-1-carbonyl-CoA (MNXM738177; chebi:76526), C28H38N7O18P3S, charge -4, SMILES CC(C)(COP(=O)([O-])OP(=O)([O-])OC[C@H]1O[C@@H](N2C=NC3=C2N=CN=C3N)[C@H](O)[C@@H]1OP(=O)([O-])[O-])[C@@H](O)C(=O)NCCC(=O)NCCSC(=O)C1=CCCCC1=O
- H2O (WATER; mnx:WATER), H2O, charge 0, SMILES [H]O[H]

The same reaction in each source database:
- KEGG: 6-Oxocyclohex-1-ene-1-carbonyl-CoA + H2O <=> 2-Hydroxy-6-oxocyclohexane-1-carbonyl-CoA
- MetaCyc: 6-oxocyclohex-1-ene-1-carbonyl-CoA + H2O <=> 2-hydroxy-6-oxocyclohexane-1-carbonyl-CoA
- Rhea: 6-oxocyclohex-1-ene-1-carbonyl-CoA + H2O = 2-hydroxy-6-oxocyclohexane-1-carbonyl-CoA

Names: 6-oxocyclohex-1-ene-1-carbonyl-CoA hydro-lyase (2-hydroxy-6-oxocyclohexane-1-carbonyl-CoA-forming); 6-oxocyclohex-1-ene-1-carbonyl-CoA hydratase
EC numbers: 3.7.1.21 (6-oxocyclohex-1-ene-1-carbonyl-CoA hydratase)
Source identifiers: KEGG R10696, MetaCyc RXN-15012, Rhea 40063
MetaNetX MNXR196385
